Receptor: SWEET9
Organism: Arabidopsis thaliana
Protein name: Bidirectional sugar transporter SWEET9

Ligands in cell-cell communication lists:
1. AT1G74820: listed by PlantPhoneDB; from STRING
2. PAP3 (Purple acid phosphatase 3): listed by PlantPhoneDB; from IntAct
3. cwINV4: listed by PlantPhoneDB; from STRING